Target: H2BC21
Organism: Homo sapiens
Identifier: Q16778
Protein name: Histone H2B type 2-E

Regulation collected from pathway and interaction resources:
MSL1 (Male-specific lethal 1 homolog) inhibits H2BC21 [HINT, SIGNOR; PMID 24837678, 35271311, 21726816]
MSL2 (E3 ubiquitin-protein ligase MSL2) inhibits H2BC21 [HINT, SIGNOR; PMID 21726816, 24837678, 35271311]
HDAC2 (Histone deacetylase 2) activates H2BC21 [HINT, Wang; PMID 12626569, 35271311]
STK4 (Serine/threonine-protein kinase 4) acts on H2BC21 [BioGRID, HINT, dbPTM; PMID 12757711, 21572393]
AKT1 (RAC-alpha serine/threonine-protein kinase) acts on H2BC21 [HPRD, PhosphoPoint; PMID 9973250]
DYRK2 (Dual specificity tyrosine-phosphorylation-regulated kinase 2) acts on H2BC21 [HPRD, PhosphoPoint; PMID 9748265]
SLBP (Histone RNA hairpin-binding protein) activates H2BC21 [SIGNOR; PMID 19155325]
Signalling regulators without a cited paper, each acts on H2BC21: AURKB [PhosphoSite]
Signalling regulators without a cited paper, each activates H2BC21: HDAC1, HDAC10, HDAC11, HDAC3, HDAC4, HDAC5, HDAC6, HDAC7, HDAC8, HDAC9, MAPK8, PAF1 [Wang]
POU2F1 (POU domain, class 2, transcription factor 1) regulates transcription of H2BC21 [FANTOM4, JASPAR, RegNetwork, TRED, TRRUST, DoRothEA confidence A; PMID 10064132, 2007132]
FOXP3 (Forkhead box protein P3) regulates transcription of H2BC21 [HTRIdb; PMID 20554955]
Transcription factors without a cited paper, each regulates transcription of H2BC21: AR [DoRothEA-reviews, DoRothEA confidence A]; E2F4 [PAZAR, RegNetwork, TRED, DoRothEA confidence A]
Phosphorylation at Ser15 by STK4 [dbPTM; PMID 12757711]
Monoubiquitination at Lys35 by MSL1 [SIGNOR; PMID 21726816]; MSL2 [SIGNOR; PMID 21726816]
Phosphorylation at Ser79 by AURKB [PhosphoSite]
Phosphorylation at Tyr84 by AURKB [PhosphoSite]
Binding partners, no direction known: BRD7 [HINT, HPRD; PMID 12489984, 35271311]; H2AC20 [HINT, Wang; PMID 24526689, 35271311, 37327775, 38267599]; H4C6 [HINT, Wang; PMID 14578449, 33073403, 33463726, 35271311, 36991118, 37327775, 38267599, 38478295]; KPNA1 [HPRD, SPIKE; PMID 11824786, 16713569]; MAP4K4 [SPIKE; PMID 20936779]; MECP2 [BioGRID, HINT; PMID 21278419, 35271311]; NAP1L4 [HINT, HPRD; PMID 35271311, 9325046]; RCC1 [HINT, HPRD; PMID 20347844, 35271311, 11375490]; SAP30 [HINT, HPRD; PMID 19015240, 9651585]; TBL1XR1 [HINT, HPRD; PMID 12628926, 15601853]; TCF20 [BioGRID, HINT; PMID 22081970, 35271311]

Intercellular roles and location: ecm, intracellular